Increase, Regenerative cell proliferation (corneal cells)
Key event 778, AOP-Wiki

Level of organisation: Cellular
Cell type: corneal epithelial cell
Component: process cell proliferation (GO:0008283), object corneal epithelial cell (CL:0000575), action increased
Upstream events: Increase, Inflammation (corneal cells)
Downstream events: Increase, Papillomas/carcinomas (squamous cells)

Part of:
- HPPD inhibition leading to corneal papillomas and carcinomas (in rat) (AOP 114, as key event)